Modulation of Biofilm-Formation in Salmonella enterica Serovar Typhimurium by the Periplasmic DsbA/DsbB Oxidoreductase System Requires the GGDEF-EAL Domain Protein STM3615
Modulation of Biofilm-Formation in Salmonella enterica Serovar Typhimurium by the Periplasmic DsbA/DsbB Oxidoreductase System Requires the GGDEF-EAL Domain Protein STM3615. Naeem Anwar, et al. PLoS One. 2014;9(8):e106095. PMC4143323, Figure 6

In the illustration, the OM indicates outer cell membrane and IM refers inner cell membrane. The diguanyl cyclases are marked as black and the phosphodiesterases are marked as grey.

Automatic matches of the figure's words to Homo sapiens gene names (unchecked): ADRA1B, ADRA1D, ADRA2C, ADRA2B, ADRA1A, ADRA2A
